Pathway: tRNA-queuosine biosynthesis
Organism: Shewanella putrefaciens (strain CN-32 / ATCC BAA-453)

Class: tRNA modification

Member: S-adenosylmethionine:tRNA ribosyltransferase-isomerase, gene queA (Sputcn32_2485), UniProt A4Y8C3, EC 2.4.99.17
  7-aminomethyl-7-carbaguanosine(34) in tRNA + S-adenosyl-L-methionine = epoxyqueuosine(34) in tRNA + adenine + L-methionine + 2 H(+) [RHEA:32155]
  Location: Cytoplasm
  Function: Transfers and isomerizes the ribose moiety from AdoMet to the 7-aminomethyl group of 7-deazaguanine (preQ1-tRNA) to give epoxyqueuosine (oQ-tRNA).
  Evidence for the pathway: by sequence model
Member: Queuine tRNA-ribosyltransferase, gene tgt (Sputcn32_2484), UniProt A4Y8C2, EC 2.4.2.29
  7-aminomethyl-7-carbaguanine + guanosine(34) in tRNA = 7-aminomethyl-7-carbaguanosine(34) in tRNA + guanine [RHEA:24104]
  Cofactors: Zn(2+)
  Function: Catalyzes the base-exchange of a guanine (G) residue with the queuine precursor 7-aminomethyl-7-deazaguanine (PreQ1) at position 34 (anticodon wobble position) in tRNAs with GU(N) anticodons (tRNA-Asp, -Asn, -His and -Tyr). Catalysis occurs through a double-displacement mechanism. The nucleophile active site attacks the C1' of nucleotide 34 to detach the guanine base from the RNA, forming a covalent enzyme-RNA intermediate. The proton acceptor active site deprotonates the incoming PreQ1, allowing a nucleophilic attack on the C1' of the ribose to form the product. After dissociation, two additional enzymatic reactions on the tRNA convert PreQ1 to queuine (Q), resulting in the hypermodified nucleoside queuosine (7-(((4,5-cis-dihydroxy-2-cyclopenten-1-yl)amino)methyl)-7-deazaguanosine).
  Evidence for the pathway: by sequence model
